Reaction: H2O + NADP+ + 3,4-Dehydroadipyl-CoA semialdehyde <-> H+ + NADPH + 3,4-Dehydroadipyl-CoA (SABIO-RK)
MetaNetX Reaction: MNXR131372

Azoarcus evansii: 3,4-dehydroadipyl-CoA semialdehyde dehydrogenase (NADP+) (EC 1.2.1.77), boxD (Q84HH8). Source: Aerobic benzoyl-coenzyme A (CoA) catabolic pathway in Azoarcus evansii: conversion of ring cleavage product by 3,4-dehydroadipyl-CoA semialdehyde dehydrogenase (PMID 16585753).
  H2O + NADP+ + 3,4-Dehydroadipyl-CoA semialdehyde => NADPH + 3,4-Dehydroadipyl-CoA + H+; recombinant; pH 7.2; concentration(unknown compound) 0.006 mg/ml, concentration(NADP+) 0.004 M, kcat/Km(3,4-Dehydroadipyl-CoA semialdehyde) 1.8e+06 M^-1 s^-1, Km(NADP+) 1.6e-05 ± 4e-06 M, kcat 45 s^-1, Km(3,4-Dehydroadipyl-CoA semialdehyde) 2.5e-05 ± 3e-06 M, Vmax 0.000125 ± 8.333e-06 mol s^-1 g^-1